Protein complexes predicted from mass spectrometry experiments, hu.MAP 3.0, confidence level 4 of 6 (1 is the highest)
Organism: Homo sapiens

Complex 09811.1: RAB2A, GARIN1A, FAM114A1, RAB2B, SERAC1, UPF2
Complex 09812.1: MARK3, MARK1, CERT1
Complex 09813.1: CPA2, GAS6, RTBDN
Complex 09814.1: F9, HOXD13, PIP4P2
Complex 09815.1: ZNF275, CNBP, TRIM56, NLE1
Complex 09816.1: CENPX, FAAP24
Complex 09817.1: MAPK3, MAPK1, DHPS, RPS6KA3, PTPRR, RPS6KA2, RPS6KA1
Complex 09818.1: HTRA2, HBP1, GCG, SKI, CRIPTO, YPEL5, MYSM1, RANBP10, MAEA, ARMC8, GID4, ZMYND19, RMND5B, SFRP2, RANBP9, GDF15, WNT10A, WDR26, RMND5A, SPON1, GID8, TCEAL9, MKLN1, PRG3, INSL6
Complex 09819.1: MGRN1, ATRN, PSG1, ANKRD46
Complex 09820.1: GRPR, PANX1, C5AR2
Complex 09821.1: DFFA, DFFB
Complex 09822.1: GOLIM4, VDAC1, STOM, ABCD1, SOAT1, VDAC2, CLCN7, ATP2C1, CKAP4, MLEC, C6orf120, KTN1, UBAC2, ATAD1, SLC35B2, PIEZO1, MBOAT7, SLC38A2, TRPM7, RMDN3, VKORC1, CHCHD6, TMEM43, TMEM109, LNPK, RMND1, XPR1, GOLT1B
Complex 09823.1: AHCYL1, NOS1AP, PIP4K2A, AFF3, UBE2H, PIP4K2B, TCOF1, GRM3, MEX3C, MEX3B, PLCD3, PIP4K2C, PNISR, LENG8, DIP2C
Complex 09824.1: DPM1, AHSA1, SLC25A4, PFKL, SLC25A11, HSD17B12, AGK, CAND1
Complex 09825.1: KPNA3, KPNA4, NEMP1, RGPD8, RANBP1, RANGAP1, RANBP2, KPNA2, SEC13, NUP107, B2M, SUMO1, NUP160, KPNB1, DLGAP5, NUP188, CDCA2, NUP43, NUP37, NUP133, SEH1L, POM121, Q99666, KIFC1, NUP85, AAAS, SENP1
Complex 09826.1: TNFRSF10A, TNFRSF10B, JAK1, GPR3, PTPRS, UGCG, IL20RB, LRP10, LAPTM4B, PROKR1, KCNE4, SYT11
Complex 09827.1: TMEM223, GP1BB, ATP7B
Complex 09828.1: TFCP2, TFCP2L1, UBP1
Complex 09829.1: USP10, TMA16
Complex 09830.1: TOP2B, NOL9, SENP3, LAS1L
Complex 09831.1: SLC10A1, PCLAF, ZNF276
Complex 09832.1: MATN2, F2, PLG, CFB, C5, APOC3, APCS, RBP4, TTR, C4BPA, SERPINA6, SAA2, ITIH1, THBS4, SAA4, ITIH4, UBE2U, ADSS1
Complex 09833.1: SULT2B1, PPL, GGCT, SERPINB7, HMOX1, ANXA8, TYMP, CRABP2, SERPINB5, STAT3, EPPK1, TRIM29, EVPL, TREX2, NDRG2, FCGBP
Complex 09834.1: VAV1, KLK7, MYCBPAP, ST8SIA1
Complex 09835.1: EML1, EML2, TUBB4B, CDC42EP1, NEK9, EML4
Complex 09836.1: GTPBP1, NEMF, DEK, PDAP1, IFI16, DDX1, RTRAF, RTCB
Complex 09837.1: CD276, KIAA0319L, ICOS
Complex 09838.1: PSG1, ANKRD46, CELSR3, PSG8
Complex 09839.1: EXOC5, KRT86, EXOC3, IL1R2, PRR30, EXOC8, EXOC6, EXOC4, EXOC2, EXOC1, EXOC7, EXOC6B
Complex 09840.1: MDK, FAM9A, NAF1, NAP1L3
Complex 09841.1: CDH16, IL6R, FANCC, FANCB, FANCL
Complex 09842.1: DHRS12, F5GYL9, DUSP14, FOS, VSIG8, S100A3, PLCD1, SELENBP1, SYT16, CALHM4, PYHIN1, HEPHL1, LYG2, DSG4, IL31RA, LRRC15, OR51E2, SPINK5, PADI3, NEU2, CRYBG1
Complex 09843.1: SUPT5H, POLR2D, RECQL5, GTF2F2, POLR2C, POLR2A, LMO2, POLR2B, POLR2I, POLR2J, POLR2G, SUPT4H1, ELOA, RPRD2, POLR2M, CDC73, CTR9, SUPT6H, RPAP2, PAF1, LEO1, RPRD1A, OR4K3, IWS1, POLR2J2, SKIC8, RPRD1B, ASB6, CTDP1
Complex 09844.1: YLPM1, ZNF638, CCDC70, PPHLN1, NCOA5, SLTM
Complex 09845.1: SPRR1A, ZDHHC19, KLK14
Complex 09846.1: APCS, CEACAM5, ITGAM, ANXA3, MMP8, ARHGDIB, CADPS2, SMIM8, EGFL8, CYP3A43, GNG8
Complex 09847.1: TMEM72, MFSD11, TMEM41B, LPCAT3
Complex 09848.1: A2ML1, IVL, CRABP2, SERPINB4
Complex 09849.1: HDAC11, RSRC1, CWC25
Complex 09850.1: TEAD3, WWTR1
